MNXR101008: Alcohol dehydrogenase (D-lactaldehyde)

Reaction: NADH + H(+) + methylglyoxal = NAD(+) + (R)-lactaldehyde
Mass and charge balanced.
Compounds:
- NADH (MNXM10; chebi:57945), C21H27N7O14P2, charge -2, SMILES NC(=O)C1=CN([C@@H]2O[C@H](COP(=O)([O-])OP(=O)([O-])OC[C@H]3O[C@@H](N4C=NC5=C4N=CN=C5N)[C@H](O)[C@@H]3O)[C@@H](O)[C@H]2O)C=CC1
- H(+) (MNXM1; mnx:PROTON), H, charge 1, SMILES [H+]
- methylglyoxal (MNXM310; chebi:17158), C3H4O2, charge 0, SMILES CC(=O)C=O
- NAD(+) (MNXM8; chebi:57540), C21H26N7O14P2, charge -1, SMILES NC(=O)C1=CC=C[N+]([C@@H]2O[C@H](COP(=O)([O-])OP(=O)([O-])OC[C@H]3O[C@@H](N4C=NC5=C4N=CN=C5N)[C@H](O)[C@@H]3O)[C@@H](O)[C@H]2O)=C1
- (R)-lactaldehyde (MNXM909; chebi:17167), C3H6O2, charge 0, SMILES C[C@@H](O)C=O
EC numbers: 1.1.1.21 (aldose reductase); 1.1.1.78 (methylglyoxal reductase (NADH)); 1.1.1.79 (glyoxylate reductase (NADP(+)))

The same reaction in each source database:
- BiGG ALCD22_D (Alcohol dehydrogenase (D-lactaldehyde)): H+ + Methylglyoxal + Nicotinamide adenine dinucleotide - reduced = D-Lactaldehyde + Nicotinamide adenine dinucleotide
- BiGG LALDO2x (D-Lactaldehyde:NAD+ 1-oxidoreductase): D-Lactaldehyde + Nicotinamide adenine dinucleotide = H+ + Methylglyoxal + Nicotinamide adenine dinucleotide - reduced
- KEGG R02527 ((R)-lactaldehyde:NAD+ oxidoreductase): (R)-Lactaldehyde + NAD+ <=> Methylglyoxal + NADH + H+
- MetaCyc D-LACTALDEHYDE-DEHYDROGENASE-RXN: (R)-lactaldehyde + NAD+ <=> methylglyoxal + NADH + H+
- Rhea 24528: (R)-lactaldehyde + NAD(+) = methylglyoxal + NADH + H(+)
- ModelSEED rxn01831 ((R)-Lactaldehyde:NAD+ oxidoreductase; (R)-lactaldehyde:NAD+ oxidoreductase; D-Lactaldehyde:NAD+ 1-oxidoreductase; D-lactaldehyde dehydrogenase; R02527; methylglyoxal reductase; methylglyoxal reductase (NADH-dependent)): NAD + D-Lactaldehyde = NADH + H+ + 2-Oxopropanal
- ModelSEED rxn33207 (D-lactaldehyde dehydrogenase; (R)-Lactaldehyde:NAD+ oxidoreductase; (R)-lactaldehyde:NAD+ oxidoreductase; D-Lactaldehyde:NAD+ 1-oxidoreductase; methylglyoxal reductase; methylglyoxal reductase (NADH-dependent); rxn235_p): NAD + D-Lactaldehyde = NADH + H+ + 2-Oxopropanal
- VMH ALCD22_D: Nicotinamide adenine dinucleotide + (R)-lactaldehyde => h + Nicotinamide adenine dinucleotide - reduced + methylglyoxal
- VMH LALDO2x: h + Nicotinamide adenine dinucleotide - reduced + methylglyoxal => Nicotinamide adenine dinucleotide + (R)-lactaldehyde
